sodium thiocyanate
Homo sapiens, Comparative Toxicogenomics Database, MeSH C024553

Interactions in context:
- sodium thiocyanate inhibits the reaction [SLC5A5 protein results in increased uptake of Iodine] (PMID 27979590)
- sodium thiocyanate inhibits the reaction [SLC5A5 protein results in increased uptake of perrhenate analog] (PMID 12488351)
- sodium thiocyanate inhibits the reaction [SLC5A5 protein results in increased uptake of Sodium Iodide analog] (PMID 12488351)
- sodium thiocyanate inhibits the reaction [SLC5A5 protein results in increased uptake of Sodium Pertechnetate Tc 99m] (PMID 12488351)

Effects on cell and tissue processes:
- sodium thiocyanate results in decreased cellular metabolic process, in Neurons, Cell Line, Tumor (PMID 39608576)
